# RSAD2 (radical S-adenosyl methionine domain containing 2)

Organism: Homo sapiens
Source: PhosphoSitePlus regulatory sites

Modified sites with a known effect (1):
- K206 ubiquitylation: NHVENLQkLRRWCRD | domain Radical_SAM | function: protein degradation | PMID 31812350

UniProt: Q8WXG1
